Regulator: oxotremorine M
Type: chemical
Organism: Homo sapiens
Identifier: CHEBI:38322

Targets:
1. oxotremorine M (chemical) up-regulates the activity of CHRM1 by chemical activation. PMID 9224827
2. oxotremorine M (chemical) up-regulates the activity of CHRM2 by chemical activation. PMID 9224827
3. oxotremorine M (chemical) up-regulates the activity of CHRM3 by chemical activation. PMID 9224827
4. oxotremorine M (chemical) up-regulates the activity of CHRM4 by chemical activation. PMID 9224827